Type: small molecule
Organism: Homo sapiens

Curated causal relations that act on it:
ARG1 (Arginase-1) up-regulates the quantity of [this small molecule] by chemical modification.
  Evidence (PMID 14617280; Homo sapiens): Arginase generates ornithine, an aminoacid that can be further metabolized to proline via ornithine aminotransferase and to polyamines via ornithine decarboxylase (ODC)

OAT (Ornithine aminotransferase, mitochondrial) down-regulates the quantity of [this small molecule] by chemical modification.
  Evidence (PMID 14617280; Homo sapiens): Arginase generates ornithine, an aminoacid that can be further metabolized to proline via ornithine aminotransferase and to polyamines via ornithine decarboxylase (ODC)

ODC1 (Ornithine decarboxylase) down-regulates the quantity of [this small molecule] by chemical modification.
  Evidence (PMID 14617280; Homo sapiens): Arginase generates ornithine, an aminoacid that can be further metabolized to proline via ornithine aminotransferase and to polyamines via ornithine decarboxylase (ODC)

Regulated entity: L-ornithine
Identifier: CHEBI:15729